Organism: Methanococcus aeolicus (strain ATCC BAA-1280 / DSM 17508 / OCM 812 / Nankai-3)

Sub-pathway: AMP from IMP
Step 1 of 2: Adenylosuccinate synthetase, gene purA (Maeo_0033), UniProt A6UT04, EC 6.3.4.4
  IMP + L-aspartate + GTP = N(6)-(1,2-dicarboxyethyl)-AMP + GDP + phosphate + 2 H(+) [RHEA:15753]
  Cofactors: Mg(2+)
  Location: Cytoplasm
  Function: Plays an important role in the de novo pathway of purine nucleotide biosynthesis. Catalyzes the first committed step in the biosynthesis of AMP from IMP.
  Evidence for the pathway: by sequence model

Pathway: AMP biosynthesis via de novo pathway (purine metabolism) in Methanococcus aeolicus (strain ATCC BAA-1280 / DSM 17508 / OCM 812 / Nankai-3).
